The Stacked Imidazole I-Quartet Superstructure Channel (I-Quartet) Family (TC 1.D.96)

Transporter Classification Database family. Class 1: Channels/Pores; subclass 1.D: Non-Ribosomally Synthesized Channels.

The Stacked Imidazole I-Quartet Superstructure Channel (I-Quartet) Family

Water permeability through artificial water channels formed by stacked imidazole I-quartet superstructures increases when the channel water molecules are highly organized. Correlating water structure with molecular transport is essential for understanding the underlying mechanisms of (fast) water translocation and channel selectivity (Kocsis et al. 2018). Water molecules exhibit a dipolar oriented wire structure within chiral I-quartet water channels both in the solid state and embedded in supported lipid bilayer membranes (SLBs). X-ray single-crystal structures show that crystallographic water wires exhibit dipolar orientation. Quantitative measures of hydrogen bond strength, connectivity, and the stability of the dipolar alignment in a membrane environment uncovered the interplay between the dipolar aligned water structure and water transport through the self-assembled I-quartets (Kocsis et al. 2018). TC families 1.D.96, 1.D.142 and 2.B.46 are based on imidazole backbone structure.

Artificial channels can be constructed from amphiphilic compounds undergoing self-assembly that synergistically generate directional superstructures across bilayer membranes as noted above. These alignments may create a pore structure that controls the ionic conduction and translocate water and ions, sharing one pathway across a cell membrane. Licsandru et al. 2021 reported that the imidazole and 3-amino-triazole amphiphiles self-assemble via multiple H-bonding to form stable networks within lipid bilayers. The alignment of supramolecular assemblies influences the conduction of ions, envisioned to diffuse along a hydrophilic pathways. Several derivatives present subtle variations on the ion transport activities, dependient on the structures of hydrophilic head and hydrophobic components. Fluorinated compounds often outperform the corresponding non-fluorinated counterparts. Under the same conditions, the R enantiomers have higher activity than the S enantiomers (Licsandru et al. 2021).